Motility and Chemotaxis

ModelSEED model template for Gram-positive bacteria, version 7. Each reaction is followed by the functional roles that bring it into a model.

H2O [cytosol] + ATP [cytosol] + Galactose [extracellular] => ADP [cytosol] + Phosphate [cytosol] + H+ [cytosol] + Galactose [cytosol] (rxn05162; conditional)
  requires: Galactose/methyl galactoside ABC transport system, permease protein MglC (TC 3.A.1.2.3) AND Galactose/methyl galactoside ABC transport system, ATP-binding protein MglA (EC 3.6.3.17) AND Galactose/methyl galactoside ABC transport system, D-galactose-binding periplasmic protein MglB (TC 3.A.1.2.3) AND Galactose/methyl galactoside ABC transporter, permease protein MglC (EC 3.6.3.17) AND Galactose/methyl galactoside ABC transporter, ATP-binding protein MglA (EC 3.6.3.17) AND Galactose/methyl galactoside ABC transporter, substrate-binding protein MglB (EC 3.6.3.17)